One subsystem of iDPM21RW: Model of Dolosigranulum pigrum 83VPs KB5 (BioModels MODEL2012220003), a genome-scale metabolic model of Dolosigranulum pigrum: 11 reactions and 7 genes.

reaction | equation | compartment | EC | gene rule | PMID
D Fructose 1 phosphate D glyceraldehyde 3 phosphate lyase | D-Fructose 1-phosphate <-> Dihydroxyacetone phosphate + D-Glyceraldehyde | cytosol | 4.1.2.13 | WP_004634742.1 | -
Rhamnulose-1-phosphate aldolase | L-Rhamnulose 1-phosphate <-> Dihydroxyacetone phosphate + L-Lactaldehyde | cytosol | 4.1.2.19 | - | -
Triose-phosphate isomerase | Dihydroxyacetone phosphate <-> Glyceraldehyde 3-phosphate | cytosol | 5.3.1.1 | WP_077863339.1 or WP_143333117.1 | -
Hexokinase (D-mannose:ATP) | ATP + D-Mannose -> ADP + H+ + D-Mannose 6-phosphate | cytosol | 2.7.1.1, 2.7.1.7 | - | -
Mannose-6-phosphate isomerase | D-Mannose 6-phosphate <-> D-Fructose 6-phosphate | cytosol | 5.3.1.8 | WP_143333032.1 | -
Mannitol-1-phosphate 5-dehydrogenase | D-Mannitol 1-phosphate + NAD+ <-> D-Fructose 6-phosphate + H+ + NADH | cytosol | 1.1.1.17 | WP_143333298.1 | -
Sorbitol-6-phosphate dehydrogenase | NAD+ + D-Sorbitol 6-phosphate <-> D-Fructose 6-phosphate + H+ + NADH | cytosol | 1.1.1.140 | - | -
Phosphomannomutase | D-Mannose 1-phosphate <-> D-Mannose 6-phosphate | cytosol | 5.4.2.8 | WP_143333311.1 | -
Hexokinase (D-fructose:ATP) | ATP + D-Fructose -> ADP + D-Fructose 6-phosphate + H+ | cytosol | 2.7.1.1, 2.7.1.4 | WP_143333621.1 | -
L-rhamnose isomerase | L-Rhamnose <-> L-Rhamnulose | cytosol | 5.3.1.14 | - | -
Rhamnulokinase | ATP + L-Rhamnulose -> ADP + H+ + L-Rhamnulose 1-phosphate | cytosol | 2.7.1.5 | - | -

Genes: WP_004634742.1, WP_143333621.1, WP_143333298.1, WP_143333032.1, WP_143333311.1, WP_077863339.1, WP_143333117.1

Subsystem: Fructose and mannose metabolism - Dolosigranulum pigrum